OptFlux repository model iVW583: Benzoate degradation via hydroxylation
Organism: an organism that the file does not name
15 reactions and 15 genes.

1. 3-oxoadipate enol-lactonase, EC 3.1.1.24
   OADIPATEEL => OADIPATE  (cytoplasm)
   Genes: Contig2036.orf8

2. 3-carboxy-cis,cis-muconate cycloisomerase, EC 5.5.1.2
   BUTADIENE3C <=> C2HOFURANAC  (cytoplasm)
   Genes: Contig2150.orf24

3. acetyl-CoA acetyltransferase, EC 2.3.1.16
   COA + OADIPYLCOA => ACCOA + SUCCOA  (cytoplasm)
   Genes: Contig1642.orf4

4. acetyl-CoA acetyltransferase, EC 2.3.1.16
   COA + OADIPYLCOA => ACCOA + SUCCOA  (cytoplasm)
   Genes: Contig1046.orf2

5. acetyl-CoA acetyltransferase, EC 2.3.1.16
   COA + OADIPYLCOA => ACCOA + SUCCOA  (cytoplasm)
   Genes: Contig1323.orf1

6. acetyl-CoA acetyltransferase, EC 2.3.1.16
   COA + OADIPYLCOA => ACCOA + SUCCOA  (cytoplasm)
   Genes: Contig1551.orf3

7. acetyl-CoA acetyltransferase, EC 2.3.1.16
   COA + OADIPYLCOA => ACCOA + SUCCOA  (cytoplasm)
   Genes: Contig1790.orf2

8. acetyl-CoA acetyltransferase, EC 2.3.1.16
   COA + OADIPYLCOA => ACCOA + SUCCOA  (cytoplasm)
   Genes: Contig2036.orf5

9. acetyl-CoA acetyltransferase, EC 2.3.1.16
   COA + OADIPYLCOA => ACCOA + SUCCOA  (cytoplasm)
   Genes: Contig2123.orf15

10. acetyl-CoA acetyltransferase, EC 2.3.1.16
   COA + OADIPYLCOA => ACCOA + SUCCOA  (cytoplasm)
   Genes: Contig2124.orf2

11. acetyl-CoA acetyltransferase, EC 2.3.1.16
   COA + OADIPYLCOA => ACCOA + SUCCOA  (cytoplasm)
   Genes: Contig2144.orf14

12. catechol 1,2-dioxygenase, EC 1.13.11.1
   CAT + O2 <=> MUC  (cytoplasm)
   Genes: Contig1486.orf4

13. catechol 2,3-dioxygenase, EC 1.13.11.2
   CAT + O2 => HMUCS  (cytoplasm)
   Genes: Contig2145.orf15

14. protocatechuate 3,4-dioxygenase, EC 1.13.11.3
   O2 + THBENZOATE => PYDICARBOXYLATE  (cytoplasm)
   Genes: Contig2036.orf6

15. protocatechuate 3,4-dioxygenase, EC 1.13.11.3
   O2 + THBENZOATE => PYDICARBOXYLATE  (cytoplasm)
   Genes: Contig2036.orf7